A KEGG ortholog group

Pathways:
Viral genome structure (map03230)
Virion - Influenza virus (map03261)
Influenza A (map05164)

Networks:
Influenza A virus (IAV) (nt06170)
TLR signaling (nt06517)
RLR signaling (nt06519)
NLR signaling (nt06521)
IAV NS1 to oligoadenylate synthetase (OAS)/RNase L pathway (N00724)
IAV NS1 to PKR-eIF2alpha signaling pathway (N00725)
IAV NS1 to RIG-I-like receptor signaling pathway (N00727)
IAV NS1 to RIG-I-like receptor signaling pathway (N00728)
IAV NS1 to RIG-I-like receptor signaling pathway (N00729)
IAV NS1 to RIG-I-like receptor signaling pathway (N00730)
IAV NS1 to PI3K signaling pathway (N00736)
IAV NS1 to IFN signaling pathway (N00738)
IAV NS1 to NLRP3 inflammasome signaling pathway (N00743)
IAV NS1 to nuclear export of mRNA (N00746)

Functional classification:
KEGG Orthology (KO) > Brite Hierarchies > Viral protein families > Viral proteins
Viral proteins > -ssRNA viruses > Influenza virus

This ortholog is Influenza A virus non-structural protein 1.
KEGG ortholog K19396
Symbol: NS1

References:
Ayllon J et al. Contribution of NS1 effector domain dimerization to influenza A virus replication and virulence. J Virol 86:13095-8 (2012) doi:10.1128/JVI.02237-12
